# VASP
Organism: Homo sapiens
Identifier: P50552
Protein name: Vasodilator-stimulated phosphoprotein

Regulation collected from pathway and interaction resources:
PRKD1 (Serine/threonine-protein kinase D1) activates VASP [PhosphoSite, RLIMS-P, Sparser, Wang, iPTMnet; PMID 10922374, 11748216, 11919161, 15178555, 15265792, 16197368, 16283430, 16339778, 17684063, 18079117, 18195108, 18559661, 20958117, 23611601, 23846685, 25001901, 25759389, 25961942, 26336132, 26784437, 27620165, 30814249, 33393955, 33737052, 7925440, 9685341, 24401601, 28051168]
PRKG1 (cGMP-dependent protein kinase 1) inhibits (majority of sources) or activates VASP [BEL-Large-Corpus, HPRD, HPRD-phos, KEGG, Kinexus, NetworKIN, PhosphoPoint, PhosphoSite, REACH, RLIMS-P, SIGNOR, Sparser, iPTMnet, phosphoELM; PMID 12576312, 17287340, 20058876, 20166139, 10851246, 10922374, 8182057, 14679200, 15694326, 17570479, 7925440, 94237860, 9685341, 14551241, 15212693, 20483741, 21702043, 15066263]
PRKACA (cAMP-dependent protein kinase catalytic subunit alpha) activates VASP [Adhesome, HPRD, HPRD-phos, KEGG, Kinexus, PhosphoPoint, PhosphoSite, SIGNOR, Wang, iPTMnet, phosphoELM; PMID 10851246, 10922374, 8182057, 8836115, 12576312, 17287340, 20058876, 20166139, 14679200, 7925440, 94237860, 9685341, 16197368]
PRKG2 (cGMP-dependent protein kinase 2) acts on VASP [PhosphoPoint, PhosphoSite, iPTMnet; PMID 10851246, 10922374, 12576312, 14679200, 7925440, 8182057, 94237860, 9685341]
ZYX (Zyxin) activates VASP [Adhesome, Cui2007, HINT, HPRD, HuRI, IntAct, Lit-BM-17, SPIKE, Wang; PMID 10613911, 10801818, 10851246, 10882740, 7644520, 33961781, 32296183, 16713569]
RPS6KA1 (Ribosomal protein S6 kinase alpha-1) inhibits VASP [HPRD, PhosphoSite, REACH, RLIMS-P, SIGNOR, Sparser, iPTMnet, phosphoELM; PMID 14679200, 18637808, 20463151, 21423205, 21451103, 8182057, 24097826]
NPPA (Natriuretic peptides A) activates VASP [REACH, Sparser, Wang; PMID 10922374, 18079117, 22216296, 29391544]
TRIM9 (E3 ubiquitin-protein ligase TRIM9) inhibits VASP [HPRD, HuRI, IntAct, SIGNOR, SPIKE; PMID 16189514, 32296183, 26702829]
CDC42 (Cell division control protein 42 homolog) activates VASP [HINT, Wang; PMID 24076653, 31478661]
LPP (Lipoma-preferred partner) activates VASP [Adhesome, HPRD, Wang; PMID 10637295, 12441356]
PPP2CA (Serine/threonine-protein phosphatase 2A catalytic subunit alpha isoform) inhibits VASP [Adhesome, DEPOD, Wang; PMID 7656973, 8836115]
PRKAA1 (5'-AMP-activated protein kinase catalytic subunit alpha-1) acts on VASP [HPRD, PhosphoSite, Sparser, iPTMnet, phosphoELM; PMID 20191567, 24401601]
PRKAA1+PRKAA2+PRKAB1+PRKAB2+PRKAG1+PRKAG2+PRKAG3 complex inhibits VASP [SIGNOR; PMID 17082196, 21945940]
PRKAA2 (5'-AMP-activated protein kinase catalytic subunit alpha-2) inhibits VASP [SIGNOR, iPTMnet; PMID 17082196, 21945940]
PRKAG2 (5'-AMP-activated protein kinase subunit gamma-2) acts on VASP [SIGNOR; PMID 17082196, 21945940]
RAPH1 (Ras-associated and pleckstrin homology domains-containing protein 1) activates VASP [BioGRID, SIGNOR; PMID 15469845, 20417104]
ALK (ALK tyrosine kinase receptor) acts on VASP [HPRD, PhosphoSite, iPTMnet, phosphoELM; PMID 18845790]
IRAK1 (Interleukin-1 receptor-associated kinase 1) acts on VASP [ELM, InnateDB, LMPID, Sparser; PMID 20044140]
PPP2CB (Serine/threonine-protein phosphatase 2A catalytic subunit beta isoform) acts on VASP [DEPOD; PMID 7656973]
PPP3CA (Protein phosphatase 3 catalytic subunit alpha) acts on VASP [DEPOD; PMID 7656973]
PPP3CB (Serine/threonine-protein phosphatase 2B catalytic subunit beta isoform) acts on VASP [DEPOD; PMID 7656973]
PPP3CC (Serine/threonine-protein phosphatase 2B catalytic subunit gamma isoform) acts on VASP [DEPOD; PMID 7656973]
PRKCA (Protein kinase C alpha type) activates VASP [Adhesome, HPRD, PhosphoSite, Sparser, Wang, iPTMnet, phosphoELM; PMID 14706852]
PRKCE (Protein kinase C epsilon type) activates VASP [Sparser, Wang; PMID 20044140]
PRKD2 (Serine/threonine-protein kinase D2) acts on VASP [PhosphoSite, Sparser, iPTMnet; PMID 26336132]
Signalling regulators without a cited paper, each activates VASP: CDH1, CTNNA1, CTNNB1, CTNND1, JUP, LPAR1, NTN1, PRKCD, PRKCQ [Wang]
Signalling regulators without a cited paper, each acts on VASP: PRKX, PRKY [HPRD, PhosphoSite, phosphoELM]
AR (Androgen receptor) regulates transcription of VASP [HTRIdb; PMID 20610535]
FOXO1 (Forkhead box protein O1) represses transcription of VASP [TFactS; PMID 16100571]
FOXO3 (Forkhead box protein O3) represses transcription of VASP [TFactS; PMID 16100571]
hsa-miR-610 targets the mRNA of VASP [miRTarBase; PMID 22189055]
Phosphorylation at Tyr39 by ALK [HPRD, PhosphoSite, phosphoELM]
Phosphorylation at Ser157 by PRKACA [HPRD, KEA, PhosphoSite, SIGNOR, phosphoELM; PMID 12576312, 20058876, 10851246, 10922374, 14679200, 7925440, 8182057, 94237860, 9685341, 16197368]; PRKG1 [BEL-Large-Corpus, HPRD, KEA, PhosphoSite, SIGNOR, phosphoELM; PMID 12576312, 20058876, 10851246, 10922374, 14679200, 7925440, 8182057, 94237860, 9685341, 15212693]; PRKG2 [KEA; PMID 10851246, 10922374, 12576312, 14679200, 7925440, 8182057, 94237860, 9685341]; PRKD1 [PhosphoSite, RLIMS-P, Sparser; PMID 23846685, 24401601, 28051168]; PRKCA [HPRD, PhosphoSite, Sparser, phosphoELM; PMID 14706852]; PRKD2 [PhosphoSite]; PRKX [HPRD, PhosphoSite, phosphoELM]; PRKY [HPRD, PhosphoSite, phosphoELM]
Phosphorylation at Ser239 by PRKG1 [BEL-Large-Corpus, HPRD, KEA, PhosphoSite, REACH, RLIMS-P, SIGNOR, Sparser, phosphoELM; PMID 12576312, 17287340, 20166139, 10851246, 10922374, 14679200, 8182057, 94237860, 14551241, 15212693, 20483741, 21702043]; PRKACA [HPRD, KEA, PhosphoSite, SIGNOR, phosphoELM; PMID 12576312, 17287340, 20166139, 10851246, 10922374, 14679200, 8182057, 94237860]; PRKG2 [KEA; PMID 10851246, 10922374, 12576312, 14679200, 8182057, 94237860]; PRKD2 [PhosphoSite]; PRKX [HPRD, PhosphoSite, phosphoELM]; PRKY [HPRD, PhosphoSite, phosphoELM]
Phosphorylation at Thr278 by PRKG1 [HPRD, KEA, PhosphoSite, SIGNOR, phosphoELM; PMID 8182057, 94237860, 12576312]; PRKACA [HPRD, KEA, PhosphoSite, SIGNOR, phosphoELM; PMID 8182057, 94237860]; RPS6KA1 [HPRD, PhosphoSite, REACH, RLIMS-P, SIGNOR, Sparser, phosphoELM; PMID 21423205, 24097826]; PRKAG2 [HPRD, PhosphoSite, SIGNOR, Sparser, phosphoELM; PMID 17082196, 20191567]; PRKAG1 [HPRD, PhosphoSite, SIGNOR, Sparser, phosphoELM; PMID 17082196, 20191567]; PRKAG3 [HPRD, PhosphoSite, SIGNOR, Sparser, phosphoELM; PMID 17082196, 20191567]; PRKAA1 [HPRD, PhosphoSite, SIGNOR, Sparser, phosphoELM; PMID 17082196, 20191567]; PRKAB1 [HPRD, PhosphoSite, SIGNOR, Sparser, phosphoELM; PMID 17082196, 20191567]; PRKAB2 [HPRD, PhosphoSite, SIGNOR, Sparser, phosphoELM; PMID 17082196, 20191567]; PRKG2 [KEA; PMID 8182057, 94237860]; PRKAA2 [SIGNOR; PMID 17082196]; PRKX [HPRD, PhosphoSite, phosphoELM]; PRKY [HPRD, PhosphoSite, phosphoELM]
Phosphorylation at Ser322 by PRKD1 [PhosphoSite, Sparser; PMID 23846685, 24401601]; PRKAA2 [SIGNOR; PMID 21945940]; PRKAG2 [SIGNOR; PMID 21945940]; PRKAG1 [SIGNOR; PMID 21945940]; PRKAG3 [SIGNOR; PMID 21945940]; PRKAA1 [SIGNOR; PMID 21945940]; PRKAB1 [SIGNOR; PMID 21945940]; PRKAB2 [SIGNOR; PMID 21945940]; PRKD2 [PhosphoSite, Sparser; PMID 26336132]
Binding partners, no direction known: ABI1 [Adhesome, HPRD, HuRI; PMID 26186194, 16055720]; ABI3 [HuRI, IntAct; PMID 25416956, 32296183]; ACTA1 [HINT, HPRD; PMID 10438535, 10882740]; ACTG1 [HINT, HPRD, Wang; PMID 12372613, 35271311]; ANK3 [ELM, LMPID; PMID 9312002]; CAPZB [CA1, Cui2007, Wang; PMID 9034331]; CEP43 [HINT, IntAct; PMID 33961781, 25416956]; DMRTB1 [HPRD, SPIKE; PMID 16189514, 16713569]; ENAH [Adhesome, HINT; PMID 26186194, 21398369, 33961781, 35271311]; FBLIM1 [Adhesome, Wang; PMID 16531412]; FYB1 [ELM, HPRD, LMPID, NetPath, SPIKE, Wang; PMID 10747096]; LASP1 [Adhesome, Wang; PMID 15465019]; NOL3 [HPRD, SPIKE; PMID 16189514]; PAK1 [Adhesome, InnateDB; PMID 16490784]; PALLD [Adhesome, Wang; PMID 14983521]; PFN1 [Adhesome, HINT, HPRD, Lit-BM-17, SPIKE, Wang; PMID 10882740, 7737110, 17914456, 18689676, 35271311, 16189514]; PFN2 [HINT, HPRD, Lit-BM-17, SPIKE; PMID 10882740, 33961781, 7737110, 16189514]; PLSCR1 [HPRD, SPIKE; PMID 16189514, 16713569]; PSORS1C2 [HuRI, IntAct; PMID 32296183]; SPTA1 [DOMINO, HPRD; PMID 16336193]; TES [Adhesome, HPRD, SPIKE, Wang; PMID 12571287, 12695497, 16189514]; TRIP6 [Adhesome, Wang; PMID 7644520]; VCL [Adhesome, ELM, HPRD, SPIKE, Wang; PMID 10882740, 8836115, 8980130, 10338211, 11911879, 9312002, 16189514]; WAS [HINT, HPRD, SPIKE, Wang; PMID 11598004, 16055720, 16189514]; WASL [HPRD, Wang; PMID 16055720]; WWP2 [HPRD, SPIKE; PMID 16189514, 16713569]; XIRP1 [ELM, IntAct, LMPID, Lit-BM-17; PMID 16631741]; XPO6 [HPRD, SPIKE; PMID 14592989, 16189514]

Intercellular roles and location: cell adhesion, extracellular, intracellular, intracellular intercellular related, plasma membrane, secreted, tight junction
SIGNOR pathways: Axon guidance
NetPath pathways: B cell receptor (BCR); Epidermal growth factor receptor (EGFR); T Cell Receptor (TCR); Thymic stromal lymphopoietin (TSLP); Thyroid-stimulating hormone (TSH)